# guanidinobutyrase
EC 3.5.3.7
Class: Hydrolases > Acting on carbon-nitrogen bonds, other than peptide bonds > In linear amidines
Systematic name: 4-guanidinobutanoate amidinohydrolase
Also called: gamma-guanidobutyrase; 4-guanidinobutyrate amidinobutyrase; gamma-guanidinobutyrate amidinohydrolase; G-Base; GBH; guanidinobutyrate ureahydrolase

## Reaction
* 4-guanidinobutanoate + H2O = 4-aminobutanoate + urea

## Reactions in KEGG
* 4-Guanidinobutanoate + H2O <=> 4-Aminobutanoate + Urea (R01990)

## Substrates
* 4-guanidinobutanoate; H2O

## Products
* 4-aminobutanoate; urea

## Pathways
* Arginine and proline metabolism (map00330)
* Metabolic pathways (map01100)

## Comment
* Requires Mn2+. Also acts, very slowly, on 5-guanidinopentanoate and 6-guanidinohexanoate.

## Orthologs
* guanidinobutyrase / D-arginase (gbh, K25365)
* taurocyamine/4-guanidinobutanoate/3-guanidinopropanoate hydrolase (GDAH, AGMAT, K27001): human AGMAT
* guanidinobutyrase (gbuA, K12255)

## History
* EC 3.5.3.7 created 1972

## References
* Mora J et al. Characteristics of arginases from ureotelic and non-ureotelic animals. Biochem J 96:588-94 (1965) PMID:5862400
* Nguyen Van Thoai et al. [Induction and specificity of enzymes of the new catabolic arginine pathway] Biochim Biophys Acta 115:73-80 (1966) PMID:5936244
* Yorifuji T et al. 4-Guanidinobutyrate amidinohydrolase from Pseudomonas sp ATCC 14676: purification to homogeneity and properties. Agric Biol Chem 44:1127-1134 (1980)
* Yorifuji T et al. Distribution of amidinohydrolases among Pseudomonas and comparative studies of some purified enzymes by one-dimensional peptide mapping. Agric Biol Chem 47:2825-2830 (1983)
